EC 5.3.3.2: isopentenyl-diphosphate DELTA-isomerase (BRENDA) (part 5 of 6)
Reaction: isopentenyl diphosphate = dimethylallyl diphosphate

pH range:
- 4.5-9.5 (pH 4.5: about 39% of maximal activity, pH 9.5: about 60% of maximal activity); Saccharomyces cerevisiae [Agranoff 1960]
- 5.5-7.5 (pH 5.5: about 35% of maximal activity, pH 7.5: about 30% of maximal activity); Sus scrofa [Banthorpe 1977]
- 7-8.5 (pH 7.0-7.8: maximal activity, pH 8.5: 20% of maximal activity, isomerase I); Cinchona robusta [Ramos-Valdivia 1997]

Temperature optimum:
- 35 °C; Saccharomyces cerevisiae [Chen 2018]
- 37 °C; Bacillus subtilis [Takagi 2004]
- 60 °C (assay at); Saccharolobus shibatae [Nakatani 2012, Nagai 2011]
- 70 °C; Methanothermobacter thermautotrophicus [Barkley 2004a]
- 80 °C (maximum activity); Thermococcus kodakarensis [Siddiqui 2005]
- 85-95 °C; Methanocaldococcus jannaschii [Hoshino 2006]

Temperature range:
- 15-55 °C; Bacillus subtilis [Takagi 2004]
- 50-90 °C; Thermococcus kodakarensis [Siddiqui 2005]

pI:
- 5.06 (theoretical); Solanum lycopersicum [Sun 2010]
- 5.8 (calculated); Ipomoea batatas [Liao 2008]
- 5.9 (isoelectric focusing); Homo sapiens, Escherichia coli [Berthelot 2012]
- 6 (calculated from amino acid sequence); Manduca sexta [Sen 2012]
- 6.1; Gossypium barbadense [Wang 2009]
- 6.1 (calculated from amino acid sequence); Lycium chinense, Salvia miltiorrhiza [Li 2016, Zhang 2015]
- 6.4 (calculated from amino acid sequence); Choristoneura fumiferana [Sen 2012]

Thermal stability:
- 37 °C (half-life in dilute solution: 30 min. In more concentrated solutions of the protein or dilute enzyme in the presence of 0.01% bovine serum albumin, little loss of activity after 1 h); Claviceps sp. [Bruenger 1986]
- 48 °C (melting temperature of mutant Y104A); Escherichia coli [de Ruyck 2006]
- 55 °C (melting temperature of mutant Y104F); Escherichia coli [de Ruyck 2006]
- 69 °C (melting temperature of wild-type); Escherichia coli [de Ruyck 2006]
- 70 °C (1h, IDI retained 50% of the activity); Thermococcus kodakarensis [Siddiqui 2005]
- 80 °C (10 min, more than 90% residual activity); Pyrococcus furiosus [Dutoit 2008]

Stability:
- high susceptibility to proteolysis; Claviceps sp. [Bruenger 1986]
- unstable in dilute solutions; Claviceps sp. [Bruenger 1986]

Storage:
- -15°C, stable for several months; Saccharomyces cerevisiae [Agranoff 1960]
- -20°C, 0.1 M potassium phosphate buffer, pH 7.0, 2 mM dithiothreitol, stable for several weeks; Solanum lycopersicum [Spurgeon 1984]
- -80°C, 0.05 M Tris/HCl, pH 7.5, containing 0.01 mM leupeptin, 2 mM dithiothreitol, 5% glycerol, 55% of the activity is recovered after 3 months; Cinchona robusta [Ramos-Valdivia 1997]

Crystal structure:
- comparison of orthorhombic, monoclinic and trigonal crystal forms, up to 2.2 A resolution. Crystallization of free enzyme and in complex wih transition-state analogue N,N-dimethyl-2-amino-1-ethyl diphosphate; Escherichia coli [de Ruyck 2008a]
- crystal structure of free and metal-bound C67A mutant enzyme; Escherichia coli [Durbecq 2001]
- crystal structure of the isomerase-bromohydrin complex; Escherichia coli [Wouters 2003a]
- crystallized at 20°C using the hanging-drop vapor diffusion method with a reservoir solution containing 0.1 M Tris-HCl (pH 8.0), 0.2 M sodium citrate, and 30% (vol/vol) polyethylene glycol 400 (PEG 400); Saccharolobus shibatae [Nakatani 2012]
- crystallographic investigation of phosphoantigen binding; Escherichia coli [Wouters 2005]
- crystals soaked with transition state analogue (N,N-dimethylamino)-1-ethyl diphosphate; Escherichia coli [Lee 2006]
- enzyme shows a flexible N-terminal alpha-helix covering the active pocket and blocking the entrance. Substrate binding induces conformational change in the active site. A water molecule is the direct proton donor for the substrate; Homo sapiens [Zhang 2007]
- hanging drop vapor diffusion method, crystal structure of the C67A mutant of isopentenyl diphosphate isomerase complexed with the mechanism-based irreversible inhibitor 3,4-epoxy-3-methyl-1-butyl diphosphate; Escherichia coli [Wouters 2004]
- hanging drop vapor diffusion method, crystal structures of complexes with transition state analogue N,N-dimethyl-2-amino-1-ethyl diphosphate and the covalently attached irreversible inhibitors 3,4-epoxy-3-methyl-1-butyl diphosphate at 1.96 A resolution; Escherichia coli [Wouters 2003b]
- hanging drop vapour diffusion method, selenomethionyl form, crystals display trigonal symmetry, with unit-cell parameters, a = b = 71.3 A, c = 61.7 A, and diffract to 1.45 A resolution; Escherichia coli [Oudjama 2001]
- in complex with diphosphate. The diphosphate moiety is located near the conserved residues H10, R97, H152, Q157, E158, and W219, and the flavin cofactor. The putative active site may stabilize a carbocationic intermediate; Thermus thermophilus [de Ruyck 2008b]
- molecular modeling of structure and comparison with structures of Streptococcus pneumoniae and Thermus thermophilus enzymes; Pyrococcus furiosus [Dutoit 2008]
- native enzyme at 1.7 A and in complex with substrate at 1.9 A resolution. comparison with Escherichia coli enzyme structure; Homo sapiens [Zheng 2007]
- of wild-type and mutants Y104A, Y104F; Escherichia coli [de Ruyck 2006]
- sitting drop vapor diffusion method, ligand-free form of the FMN-bound enzyme form at 2.8 A resolution. The octamer forms a D4 symmetrical open, cage-like structure. The monomers of 45000 Da display a classical TIM barrel fold; Bacillus subtilis [Steinbacher 2003]
- sitting drop vapor diffusion method, using 0.6 M calcium acetate and 50 mM HEPES pH 7.5; Methanocaldococcus jannaschii [Hoshino 2011]
- sitting drop vapor diffusion method, using HEPES buffer (100 mM, pH 7.5 with 2 M (NH4)2SO4); Streptococcus pneumoniae [de Ruyck 2014]
- the covalent adduct formed between irreversible mechanism based inhibitors, 3-methylene-4-penten-1-yl diphosphate or 3-oxiranyl-3-buten-1-yl diphosphate, and the flavin cofactor are investigated by X-ray crystallography and UV-visible spectroscopy. Both the crystal structures of enzyme binding the flavin-inhibitor adduct and the UV-visible spectra of the adducts indicate that the covalent bond is formed at C4a of flavin rather than at N5. The high-resolution crystal structures of enzyme-substrate complexes and the kinetic studies of new mutants confirm that only the flavin cofactor can catalyze protonation of the substrates and suggest that N5 of flavin is most likely to be involved in proton transfer; Saccharolobus shibatae [Nagai 2011]
- the crystal structures of the substrate-free enzyme and of the substrate-enzyme complexes, in the oxidized and reduced states, are solved to resolutions between 1.99 and 3.1 A, six distinct types of type 2 IDI crystals are obtained; Saccharolobus shibatae [Unno 2009]

Cloning:
- expressed in Escherichia coli; Methanocaldococcus jannaschii, Thermus thermophilus, Escherichia coli [Hoshino 2011, Sharma 2010]
- expressed in Escherichia coli BL21 cells; Catharanthus roseus, Lycium chinense [Guirimand 2012, Li 2016]
- expressed in Escherichia coli BL21(DE3) cells; Aedes aegypti, Saccharomyces cerevisiae, Salvia miltiorrhiza [Diaz 2012, Chen 2018, Zhang 2015]
- expressed in Escherichia coli BL21(DE3) pLysS cells; Populus trichocarpa [Zhou 2013]
- expressed in Escherichia coli M15[pREP4] cells; Streptococcus pneumoniae [de Ruyck 2014]
- expressed in Escherichia coli M15pREP4 cells; Streptococcus pneumoniae [Neti 2016]
- expressed in Escherichia coli Rosetta cells; Manduca sexta, Choristoneura fumiferana [Sen 2012]
- expressed in Nicotiana benthamiana; Artemisia annua [Ma 2017]
- expressed in Nicotiana tabacum and Escherichia coli BL-21 (DE3) cells; Jatropha curcas [Wei 2014]
- expressed in Synechocystis sp.; Streptococcus pneumoniae [Chaves 2016]
- expression in Escherichia coli; Schizosaccharomyces pombe, Saccharomyces cerevisiae, Haematococcus lacustris, Phaffia rhodozyma, Saccharolobus shibatae, Thermus thermophilus, Bacillus subtilis, Ipomoea batatas, Gossypium barbadense, Camptotheca acuminata, Pyrococcus furiosus [Hahn 1995, Kajiwara 1997, Yamashita 2004, de Ruyck 2005, Laupitz 2004, Liao 2008, Wang 2009, Pan 2008, Rothman 2008, Dutoit 2008]
- expression in Escherichia coli strain BL21(DE3); Thermococcus kodakarensis [Siddiqui 2005]
- expression in Escherichia coli strain JMSB0373a; Synechocystis sp. [Barkley 2004b]
- expression in Escherichia coli, His6-tagged type II enzyme; Methanothermobacter thermautotrophicus [Barkley 2004a]
- for expression in Escherichia coli BL21DE3 cells; Escherichia coli [Ghimire 2009]
- into a pET-vector for expression in Escherichia coli Bl21DE3 cells; Saccharolobus shibatae [Unno 2009]
- into the vector pMD18-T for sequencing, and subsequently into pET-28a+ for expression in Escherichia coli BL21DE3 cells; Solanum lycopersicum [Sun 2010]
- overexpressed in Escherichia coli; Homo sapiens [Hahn 1996]
- overexpression in Escherichia coli; Saccharomyces cerevisiae, Escherichia coli [Street 1990b, Oudjama 2001]
- recombinantly expressed with a polyhistidine tag at its N terminus in Escherichia coli BL21; Saccharolobus shibatae [Nakatani 2012]
- the plasmid pDL11, which contains the genes idi, gps and egsA, is constructed by inserting idi and egsA into pCW3, derived from pCL1920, pDL11 is transformed into Escherichia coli TOP10 cells; Escherichia coli [Lai 2009]

Purification:
- 2 isoforms: I and II; Cinchona robusta [Ramos-Valdivia 1997]
- by affinity chromatography on Ni-NTA resin; Escherichia coli [Lai 2009]
- Co2+ column chromatography, and gel filtration; Catharanthus roseus [Guirimand 2012]
- cobalt column chromatography; Aedes aegypti [Diaz 2012]
- DEAE Sepharose column chromatography and Resource Phe column chromatograpyh; Methanocaldococcus jannaschii [Hoshino 2011]
- His-Trap column chromatography; Streptococcus pneumoniae [de Ruyck 2014]
- Ni-NTA agarose column chromatography; Populus trichocarpa [Zhou 2013]
- Ni-NTA agarose resin column chromatography; Streptococcus pneumoniae [Neti 2016]
- Ni-NTA column chromatography; Artemisia annua [Ma 2017]
- nickel-nitrilotriacetic acid affinity chromatography; Synechocystis sp. [Barkley 2004b]
- on a HisTrap column, for crystallisation, the enzyme is loaded on a HiLoad 16/60 Superdex 200 column; Saccharolobus shibatae [Unno 2009]
- partial; Bombyx mori [Koyama 1985]
- partial. Dye-ligand and immobilized metal ion interaction chromatography are efficient techniques for the rapid batchwise fractionation, from crude plant extracts, of a series of enzymes of prenyl diphosphate metabolism; Salvia officinalis [Lanznaster 1991]
- recombinant enzyme; Saccharolobus shibatae, Methanothermobacter thermautotrophicus [Yamashita 2004, Barkley 2004a]
- recombinant protein, enzyme purified under aerobic conditions is inactive until the flavin cofactor is reduced by NADPH or dithionite or photochemically; Thermus thermophilus [Rothman 2007]
- TALON metal affinity resin column chromatography; Manduca sexta, Choristoneura fumiferana [Sen 2012]

Renaturation:
- enzyme purified under aerobic conditions is inactive until the flavin cofactor is reduced by NADPH or dithionite or photochemically; Thermus thermophilus [Rothman 2007]
- reconstitution of apo-enzyme with 5-deaza-FMN results in an inactive enzyme, whereas reconstitution with 1-deaza-FMN leads to full recovery of activity; Staphylococcus aureus [Kittleman 2007]
- reconstitution of metal-free enzyme with Mg2+, Mn2+, Zn2+, Co2+, Ni2+ or Cd2+ generates active enzyme; Escherichia coli [Lee 2006]

Application:
- biotechnology (an Escherichia coli strain is engineered for isoprenoid ether lipid biosynthesis through digeranylgeranylglycerylphosphate, DGGGP); Escherichia coli [Lai 2009]
- biotechnology (overexpression of SlIPI in engineered Escherichia coli can promote the biosynthesis of beta-carotene in bacteria, the result provides a foundation for terpenoid metabolic engineering using the SlIPI gene); Solanum lycopersicum [Sun 2010]
- biotechnology (the prenyl alcohol production by Escherichia coli transformants with overexpression of isoprenoid biosynthesis genes is examined); Escherichia coli [Ohto 2009]
- industry (over-expression of isopentenyl diphosphate isomerase and 1-deoxy-D-xylulose 5-phosphate synthase in combination with heterologous expression of squalene/phytoene synthase and farnesyl diphosphate synthase of Streptomyces peucetius in Escherichia coli facilitates the synthesis of the industrially important compound squalene); Escherichia coli [Ghimire 2009]
- synthesis (expression of the genes in E. coli is a useful method for maximizing the production of industrially valuable isoprenoids); Saccharomyces cerevisiae, Haematococcus lacustris, Phaffia rhodozyma [Kajiwara 1997]
- synthesis (synthesis of polyisoprenyl diphosphates in an organic-aeqous dual-liquid phase system by trans-isoprenyl diphosphate synthase mutant Y81S and isopentenyl diphosphate isomerase); Thermococcus kodakarensis [Fujiwara 2008]
- synthesis (with the combination of the proper substrates and the enzymes farnesyl diphosphate synthetase and isopentenyl-diphosphate DELTA-isomerase, it is possible to use labeled derivatives of isopentenyl diphosphate and dimethylallyl diphosphate to selectively in); Saccharomyces cerevisiae [Christensen 1994]

Names used:
- fcd1; Solanum lycopersicum [Pankratov 2016]
- FNI; Streptococcus pneumoniae [Chaves 2016]
- IDI; Bacillus subtilis, Saccharolobus shibatae, Thermococcus kodakarensis, Populus trichocarpa, Saccharomyces cerevisiae [Steinbacher 2003, Hemmi 2004, Siddiqui 2005, Unno 2009, Zhou 2013, Chen 2018]
- IDI-1; Escherichia coli [Sharma 2010]
- Idi-2; Bacillus subtilis, Methanocaldococcus jannaschii, Thermus thermophilus, Staphylococcus aureus, Saccharolobus shibatae, Streptococcus pneumoniae [Laupitz 2004, Hoshino 2011, Sharma 2010, Thibodeaux 2010, Nagai 2011, Thibodeaux 2017, Janczak 2016, Neti 2016, de Ruyck 2014]
- Idi-2 (isoform); Thermus thermophilus [Heaps 2011]
- IDI1; Catharanthus roseus, Solanum lycopersicum [Guirimand 2012, Pankratov 2016]
- IDP isomerase; Populus trichocarpa [Zhou 2013]
- IPI; Escherichia coli, Solanum lycopersicum, Jatropha curcas, Lycium chinense [Lai 2009, Sun 2010, Wei 2014, Li 2016]
- IPI1; Salvia miltiorrhiza [Zhang 2015]
- IPP isomerase; Saccharolobus shibatae, Escherichia coli, Streptococcus pneumoniae [Unno 2009, Lai 2009, Chaves 2016]
- IPP:DMAPP; Escherichia coli [Durbecq 2001, Wouters 2004]
- IPPI; Escherichia coli, Sus scrofa, Manduca sexta, Choristoneura fumiferana, Aedes aegypti [Wouters 2005, Sen 2012, Diaz 2012]
- IPPI1; Artemisia annua [Ma 2017]
- IPPISOM; Vitis vinifera x Vitis vinifera, Vitis vinifera x Vitis riparia [Battilana 2009]
- isopentenyl diphosphate isomerase; Escherichia coli, Solanum lycopersicum, Populus trichocarpa, Sus scrofa, Manduca sexta, Choristoneura fumiferana, Aedes aegypti, Thermus thermophilus, Saccharolobus shibatae, Jatropha curcas, Lycium chinense, Saccharomyces cerevisiae, Salvia miltiorrhiza, Streptococcus pneumoniae [Ghimire 2009, Ohto 2009, Lai 2009, Sun 2010, Zhou 2013, Sen 2012, Diaz 2012, Heaps 2011, Nagai 2011, Wei 2014, Li 2016, Chen 2018, Zhang 2015, Chaves 2016, Pankratov 2016]
- isopentenyl diphosphate isomerase 1; Catharanthus roseus [Guirimand 2012]
- isopentenyl diphosphate:dimethylallyl diphosphate isomerase; Bacillus subtilis, Saccharolobus shibatae [Steinbacher 2003, Unno 2009]
- isopentenyl-diphosphate delta-isomerase 1; Vitis vinifera x Vitis vinifera, Vitis vinifera x Vitis riparia [Battilana 2009]
- SlIPI; Solanum lycopersicum [Sun 2010]
- type 1 IPP isomerase; Homo sapiens [Berthelot 2012]
- type 2 isopentenyl diphosphate isomerase; Methanocaldococcus jannaschii, Saccharolobus shibatae [Hoshino 2011, Nakatani 2012]
- type 2 isopentenyl diphosphate: dimethylallyl diphosphate isomerase; Streptococcus pneumoniae [de Ruyck 2014]
- type 2 isopentenyl diphosphate:dimethylallyl diphosphate isomerase; Streptococcus pneumoniae [Janczak 2016, Neti 2016]
- type 2 isopentenyl-diphosphate isomerase; Saccharolobus shibatae [Unno 2009]
- type I isopentenyl diphosphate isomerase; Escherichia coli [Sharma 2010]
- type II isopentenyl diphosphate isomerase; Thermus thermophilus [Sharma 2010]
- type II isopentenyl diphosphate:dimethylallyl diphosphate isomerase; Staphylococcus aureus [Thibodeaux 2010, Thibodeaux 2017]
- type-2 isopentenyl diphosphate isomerase; Saccharolobus shibatae [Nagai 2011]
- type-I isopentenyl pyrophosphate isomerase; Artemisia annua [Ma 2017]

References:
[Agranoff 1960] Agranoff, B.W.; Eggerer, H.; Henning, U.; Lynen, F. Biosynthesis of terpenes. VII. Isopentenyl pyrophosphate isomerase (1960), J. Biol. Chem., 235, 326-332.
[Banthorpe 1977] Banthorpe, D.V.; Doonan, S.; Gutowski, J.A. Isopentenyl pyrophosphate isomerase from pig liver (1977), Arch. Biochem. Biophys., 184, 381-390.
[Spurgeon 1984] Spurgeon, S.L.; Sathymoorthy, N.; Porter, J.W. Isopentenyl pyrophosphate isomerase and prenyltransferase from tomato fruit plastids (1984), Arch. Biochem. Biophys., 230, 446-454.
[Koyama 1985] Koyama, T.; Matsubara, M.; Ogura, K. Isoprenoid enzyme systems of silkworm. I. Partial purification of isopentenyl pyrophosphate isomerase, farnesyl pyrophosphate synthetase, and geranylgeranyl pyrophosphate synthetase (1985), J. Biochem., 98, 449-456.
[Bruenger 1986] Bruenger, E.; Chayet, L.; Rilling, H.C. Isopentenyl pyrophosphate isomerase:dimetylallyl pyrophosphate isomerase: isolation from Claviceps sp. SD 58 and Comparison to the mammalian enzyme (1986), Arch. Biochem. Biophys., 248, 620-625.
[Hahn 1996] Hahn, F.M.; Xuan, J.W.; Chambers, A.F.; Poulter, C.D. Human isopentenyl diphosphate:dimethylallyl diphosphate isomerase: overproduction, purification, and characterization (1996), Arch. Biochem. Biophys., 332, 30-34.
[Hahn 1995] Hahn, F.M.; Poulter, C.D. Isolation of Schizosaccharomyces pombe isopentenyl diphosphate isomerase cDNA clones by complementation and synthesis of the enzyme in Escherichia coli (1995), J. Biol. Chem., 270, 11298-11303.
[Ramos-Valdivia 1997] Ramos-Valdivia, A.C.; van der Heijden, R.; Verpoorte, R.; Camara, B. Purification and characterization of two isoforms of isopentenyl-diphosphate isomerase from elicitor-treated Cinchona robusta cells (1997), Eur. J. Biochem., 249, 161-170.
[Kajiwara 1997] Kajiwara, S.; Fraser, P.D.; Kondo, K.; Misawa, N. Expression of an exogenous isopentenyl diphosphate isomerase gene enhances isoprenoid biosynthesis in Escherichia coli (1997), Biochem. J., 324, 421-426.
[Lanznaster 1991] Lanznaster, N.; Croteau, R. Dye-ligand immobilized metal ion interaction chromatography for the purification of enzymes of prenyl pyrophosphate metabolism (1991), Protein Expr. Purif., 2, 69-74.
[Christensen 1994] Christensen, D.J.; Poulter, C.D. Enzymatic synthesis of isotopically labeled isoprenoid diphosphates (1994), Bioorg. Med. Chem., 2, 631-637.
[Street 1990b] Street,I.P.; Poulter, C.D. Isopentenyldiphosphate:dimethylallyldiphosphate isomerase: construction of a high-level heterologous expression system for the gene from Saccharomyces cerevisiae and identification of an active-site nucleophile (1990), Biochemistry, 29, 7531-7538.
[Oudjama 2001] Oudjama, Y.; Durbecq, V.; Sainz, G.; Clantin, B.; Tricot, C.; Stalon, V.; Villeret, V.; Droogmans, L. Preliminary structural studies of Escherichia coli isopentenyl diphosphate isomerase (2001), Acta Crystallogr. Sect. D, 57, 287-288.
[Durbecq 2001] Durbecq, V.; Sainz, G.; Oudjama, Y.; Clantin, B.; Bompard-Gilles, C.; Tricot, C.; Caillet, J.; Stalon, V.; Droogmans, L.; Villeret, V. Crystal structure of isopentenyl diphosphate:dimethylallyl diphosphate isomerase (2001), EMBO J., 20, 1530-1537.
[Yamashita 2004] Yamashita, S.; Hemmi, H.; Ikeda, Y.; Nakayama, T.; Nishino, T. Type 2 isopentenyl diphosphate isomerase from a thermoacidophilic archaeon Sulfolobus shibatae (2004), Eur. J. Biochem., 271, 1087-1093.
[Wouters 2003a] Wouters, J.; Oudjama, Y.; Ghosh, S.; Stalon, V.; Droogmans, L.; Oldfield, E. Structure and mechanism of action of isopentenylpyrophosphate-dimethylallylpyrophosphate isomerase (2003), J. Am. Chem. Soc., 125, 3198-3199.
[Barkley 2004a] Barkley, S.J.; Cornish, R.M.; Poulter, C.D. Identification of an archaeal type II isopentenyl diphosphate isomerase in Methanothermobacter thermautotrophicus (2004), J. Bacteriol., 186, 1811-1817.
[Wouters 2003b] Wouters, J.; Oudjama, Y.; Barkley, S.J.; Tricot, C.; Stalon, V.; Droogmans, L.; Poulter, C.D. Catalytic mechanism of Escherichia coli isopentenyl diphosphate isomerase involves Cys-67, Glu-116, and Tyr-104 as suggested by crystal structures of complexes with transition state analogues and irreversible inhibitors (2003), J. Biol. Chem., 278, 11903-11908.
[Steinbacher 2003] Steinbacher, S.; Kaiser, J.; Gerhardt, S.; Eisenreich, W.; Huber, R.; Bacher, A.; Rohdich, F. Crystal structure of the type II isopentenyl diphosphate:dimethylallyl diphosphate isomerase from Bacillus subtilis (2003), J. Mol. Biol., 329, 973-982.
[Wouters 2004] Wouters, J.; Oudjama, Y.; Stalon, V.; Droogmans, L.; Poulter, C.D. Crystal structure of the C67A mutant of isopentenyl diphosphate isomerase complexed with a mechanism-based irreversible inhibitor (2004), Proteins, 54, 216-221.
[Hemmi 2004] Hemmi, H.; Ikeda, Y.; Yamashita, S.; Nakayama, T.; Nishino, T. Catalytic mechanism of type 2 isopentenyl diphosphate:dimethylallyl diphosphate isomerase: verification of a redox role of the flavin cofactor in a reaction with no net redox change (2004), Biochem. Biophys. Res. Commun., 322, 905-910.
[Siddiqui 2005] Siddiqui, M.A.; Yamanaka, A.; Hirooka, K.; Bamaba, T.; Kobayashi, A.; Imanaka, T.; Fukusaki, E.i.; Fujiwara, S. Enzymatic and structural characterization of type II isopentenyl diphosphate isomerase from hyperthermophilic archaeon Thermococcus kodakaraensis (2005), Biochem. Biophys. Res. Commun., 331, 1127-1136.
[de Ruyck 2005] de Ruyck, J.; Rothman, S.C.; Poulter, C.D.; Wouters, J. Structure of Thermus thermophilus type 2 isopentenyl diphosphate isomerase inferred from crystallography and molecular dynamics (2005), Biochem. Biophys. Res. Commun., 338, 1515-1518.
[Takagi 2004] Takagi, M.; Kaneda, K.; Shimizu, T.; Hayakawa, Y.; Seto, H.; Kuzuyama, T. Bacillus subtilis ypgA gene is fni, a nonessential gene encoding type 2 isopentenyl diphosphate isomerase (2004), Biosci. Biotechnol. Biochem., 68, 132-137.
[Laupitz 2004] Laupitz, R.; Hecht, S.; Amslinger, S.; Zepeck, F.; Kaiser, J.; Richter, G.; Schramek, N.; Steinbacher, S.; Huber, R.; Arigoni, D.; Bacher, A.; Eisenreich, W.; Rohdich, F. Biochemical characterization of Bacillus subtilis type II isopentenyl diphosphate isomerase, and phylogenetic distribution of isoprenoid biosynthesis pathways (2004), Eur. J. Biochem., 271, 2658-2669.
[Wouters 2005] Wouters, J.; Yin, F.; Song, Y.; Zhang, Y.; Oudjama, Y.; Stalon, V.; Droogmans, L.; Morita, C.T.; Oldfield, E. A crystallographic investigation of phosphoantigen binding to isopentenyl pyrophosphate/dimethylallyl pyrophosphate isomerase (2005), J. Am. Chem. Soc., 127, 536-537.
[Barkley 2004b] Barkley, S.J.; Desai, S.B.; Poulter, C.D. Type II isopentenyl diphosphate isomerase from Synechocystis sp. strain PCC 6803 (2004), J. Bacteriol., 186, 8156-8158.
[Rothman 2007] Rothman, S.C.; Helm, T.R.; Poulter, C.D. Kinetic and spectroscopic characterization of type II isopentenyl diphosphate isomerase from Thermus thermophilus: evidence for formation of substrate-induced flavin species (2007), Biochemistry, 46, 5437-5445.
[Kittleman 2007] Kittleman, W.; Thibodeaux, C.J.; Liu, Y.N.; Zhang, H.; Liu, H.W. Characterization and mechanistic studies of type II isopentenyl diphosphate:dimethylallyl diphosphate isomerase from Staphylococcus aureus (2007), Biochemistry, 46, 8401-8413.
[Hoshino 2006] Hoshino, T.; Tamegai, H.; Kakinuma, K.; Eguchi, T. Inhibition of type 2 isopentenyl diphosphate isomerase from Methanocaldococcus jannaschii by a mechanism-based inhibitor of type 1 isopentenyl diphosphate isomerase (2006), Bioorg. Med. Chem., 14, 6555-6559.
[Lee 2006] Lee, S.; Poulter, C.D. Escherichia coli type I isopentenyl diphosphate isomerase: structural and catalytic roles for divalent metals (2006), J. Am. Chem. Soc., 128, 11545-11550.
[de Ruyck 2006] de Ruyck, J.; Durisotti, V.; Oudjama, Y.; Wouters, J. Structural role for Tyr-104 in Escherichia coli isopentenyl-diphosphate isomerase: site-directed mutagenesis, enzymology, and protein crystallography (2006), J. Biol. Chem., 281, 17864-17869.
[Zhang 2007] Zhang, C.; Liu, L.; Xu, H.; Wei, Z.; Wang, Y.; Lin, Y.; Gong, W. Crystal structures of human IPP isomerase: new insights into the catalytic mechanism (2007), J. Mol. Biol., 366, 1437-1446.
[Zheng 2007] Zheng, W.; Sun, F.; Bartlam, M.; Li, X.; Li, R.; Rao, Z. The crystal structure of human isopentenyl diphosphate isomerase at 1.7 A resolution reveals its catalytic mechanism in isoprenoid biosynthesis (2007), J. Mol. Biol., 366, 1447-1458.
[de Ruyck 2008a] de Ruyck, J.; Oudjama, Y.; Wouters, J. Monoclinic form of isopentenyl diphosphate isomerase: a case of polymorphism in biomolecular crystals (2008), Acta Crystallogr. Sect. F, F64, 239-242.
[Fujiwara 2008] Fujiwara, S.; Yamanaka, A.; Yamada, Y.; Hirooka, K.; Higashibata, H.; Fukuda, W.; Nakayama, J.; Imanaka, T.; Fukusaki, E. Efficient synthesis of trans-polyisoprene compounds using two thermostable enzymes in an organic-aqueous dual-liquid phase system (2008), Biochem. Biophys. Res. Commun., 365, 118-123.
[de Ruyck 2008b] de Ruyck, J.; Pouyez, J.; Rothman, S.C.; Poulter, D.; Wouters, J. Crystal structure of type 2 isopentenyl diphosphate isomerase from Thermus thermophilus in complex with inorganic pyrophosphate (2008), Biochemistry, 47, 9051-9053.
[Liao 2008] Liao, Z.; Chen, M.; Yang, Y.; Yang, C.; Fu, Y.; Zhang, Q.; Wang, Q. A new isopentenyl diphosphate isomerase gene from sweet potato: cloning, characterization and color complementation (2008), Biologia, 63, 221-226.
[Wang 2009] Wang, Y.; Qiu, C.; Zhang, F.; Guo, B.; Miao, Z.; Sun, X.; Tang, K. Molecular cloning, expression profiling and functional analyses of a cDNA encoding isopentenyl diphosphate isomerase from Gossypium barbadense (2009), Biosci. Rep., 29, 111-119.
[Pan 2008] Pan, X.; Chen, M.; Liu, Y.; Wang, Q.; Zeng, L.; Li, L.; Liao, Z. A new isopentenyl diphosphate isomerase gene from Camptotheca acuminata: cloning, characterization and functional expression in Escherichia coli (2008), DNA Seq., 19, 98-105.
[Rothman 2008] Rothman, S.C.; Johnston, J.B.; Lee, S.; Walker, J.R.; Poulter, C.D. Type II isopentenyl diphosphate isomerase: irreversible inactivation by covalent modification of flavin (2008), J. Am. Chem. Soc., 130, 4906-4913.
[Dutoit 2008] Dutoit, R.; de Ruyck, J.; Durisotti, V.; Legrain, C.; Jacobs, E.; Wouters, J. Overexpression, physicochemical characterization, and modeling of a hyperthermophilic Pyrococcus furiosus type 2 IPP isomerase (2008), Proteins Struct. Funct. Bioinform., 71, 1699-1707.
[Ghimire 2009] Ghimire, G.P.; Lee, H.C.; Sohng, J.K. Improved squalene production via modulation of the methylerythritol 4-phosphate pathway and heterologous expression of genes from Streptomyces peucetius ATCC 27952 in Escherichia coli (2009), Appl. Environ. Microbiol., 75, 7291-7293.
[Ohto 2009] Ohto, C.; Muramatsu, M.; Obata, S.; Sakuradani, E.; Shimizu, S. Prenyl alcohol production by expression of exogenous isopentenyl diphosphate isomerase and farnesyl diphosphate synthase genes in Escherichia coli (2009), Biosci. Biotechnol. Biochem., 73, 186-188.
[Unno 2009] Unno, H.; Yamashita, S.; Ikeda, Y.; Sekiguchi, S.Y.; Yoshida, N.; Yoshimura, T.; Kusunoki, M.; Nakayama, T.; Nishino, T.; Hemmi, H. New role of flavin as a general acid-base catalyst with no redox function in type 2 isopentenyl-diphosphate isomerase (2009), J. Biol. Chem., 284, 9160-9167.
[Lai 2009] Lai, D.; Lluncor, B.; Schroeder, I.; Gunsalus, R.P.; Liao, J.C.; Monbouquette, H.G. Reconstruction of the archaeal isoprenoid ether lipid biosynthesis pathway in Escherichia coli through digeranylgeranylglyceryl phosphate (2009), Metab. Eng., 11, 184-191.
[Sun 2010] Sun, J.; Zhang, Y.; Liu, H.; Zou, Z.; Zhang, C.; Zhang, X.; Li, H.; Ye, Z. A novel cytoplasmic isopentenyl diphosphate isomerase gene from tomato (Solanum lycopersicum): Cloning, expression, and color complementation (2010), Plant Mol. Biol. Rep., 28, 473-480.
[Battilana 2009] Battilana, J.; Costantini, L.; Emanuelli, F.; Sevini, F.; Segala, C.; Moser, S.; Velasco, R.; Versini, G.; Stella Grando, M. The 1-deoxy-D: -xylulose 5-phosphate synthase gene co-localizes with a major QTL affecting monoterpene content in grapevine (2009), Theor. Appl. Genet., 118, 653-669.
[Hoshino 2011] Hoshino, T.; Nango, E.; Baba, S.; Eguchi, T.; Kumasaka, T. Crystallization and preliminary X-ray analysis of isopentenyl diphosphate isomerase from Methanocaldococcus jannaschii (2011), Acta Crystallogr. Sect. F, 67, 101-103.
[Sharma 2010] Sharma, N.K.; Pan, J.J.; Poulter, C.D. Type II isopentenyl diphosphate isomerase: probing the mechanism with alkyne/allene diphosphate substrate analogues (2010), Biochemistry, 49, 6228-6233.
[Thibodeaux 2010] Thibodeaux, C.J.; Chang, W.C.; Liu, H.W. Linear free energy relationships demonstrate a catalytic role for the flavin mononucleotide coenzyme of the type II isopentenyl diphosphate:dimethylallyl diphosphate isomerase (2010), J. Am. Chem. Soc., 132, 9994-9996.
[Nakatani 2012] Nakatani, H.; Goda, S.; Unno, H.; Nagai, T.; Yoshimura, T.; Hemmi, H. Substrate-induced change in the quaternary structure of type 2 isopentenyl diphosphate isomerase from Sulfolobus shibatae (2012), J. Bacteriol., 194, 3216-3224.
[Zhou 2013] Zhou, C.; Li, Z.; Wiberley-Bradford, A.E.; Weise, S.E.; Sharkey, T.D. Isopentenyl diphosphate and dimethylallyl diphosphate/isopentenyl diphosphate ratio measured with recombinant isopentenyl diphosphate isomerase and isoprene synthase (2013), Anal. Biochem., 440, 130-136.
[Berthelot 2012] Berthelot, K.; Estevez, Y.; Deffieux, A.; Peruch, F. Isopentenyl diphosphate isomerase: A checkpoint to isoprenoid biosynthesis (2012), Biochimie, 94, 1621-1634.
[Sen 2012] Sen, S.E.; Tomasello, A.; Grasso, M.; Denton, R.; Macor, J.; Beliveau, C.; Cusson, M.; Crowell, D.N. Cloning, expression and characterization of lepidopteran isopentenyl diphosphate isomerase (2012), Insect Biochem. Mol. Biol., 42, 739-750.
[Diaz 2012] Diaz, M.E.; Mayoral, J.G.; Priestap, H.; Nouzova, M.; Rivera-Perez, C.; Noriega, F.G. Characterization of an isopentenyl diphosphate isomerase involved in the juvenile hormone pathway in Aedes aegypti (2012), Insect Biochem. Mol. Biol., 42, 751-757.
[Heaps 2011] Heaps, N.A.; Poulter, C.D. Type-2 isopentenyl diphosphate isomerase: evidence for a stepwise mechanism (2011), J. Am. Chem. Soc., 133, 19017-19019.
[Guirimand 2012] Guirimand, G.; Guihur, A.; Phillips, M.A.; Oudin, A.; Glevarec, G.; Melin, C.; Papon, N.; Clastre, M.; St-Pierre, B.; Rodriguez-Concepcion, M.; Burlat, V.; Courdavault, V. A single gene encodes isopentenyl diphosphate isomerase isoforms targeted to plastids, mitochondria and peroxisomes in Catharanthus roseus (2012), Plant Mol. Biol., 79, 443-459.
[Nagai 2011] Nagai, T.; Unno, H.; Janczak, M.W.; Yoshimura, T.; Poulter, C.D.; Hemmi, H. Covalent modification of reduced flavin mononucleotide in type-2 isopentenyl diphosphate isomerase by active-site-directed inhibitors (2011), Proc. Natl. Acad. Sci. USA, 108, 20461-20466.
[Thibodeaux 2017] Thibodeaux, C.J.; Liu, H.W. The type II isopentenyl diphosphate dimethylallyl diphosphate isomerase (IDI-2) a model for acid/base chemistry in flavoenzyme catalysis (2017), Arch. Biochem. Biophys., 632, 47-58 .
[Janczak 2016] Janczak, M.W.; Poulter, C.D. Kinetic and binding studies of Streptococcus pneumoniae type 2 isopentenyl diphosphate dimethylallyl diphosphate isomerase (2016), Biochemistry, 55, 2260-2268 .
[Neti 2016] Neti, S.S.; Eckert, D.M.; Poulter, C.D. Construction of functional monomeric type 2 isopentenyl diphosphate dimethylallyl diphosphate isomerase (2016), Biochemistry, 55, 4229-4238 .
[de Ruyck 2014] de Ruyck, J.; Janczak, M.W.; Neti, S.S.; Rothman, S.C.; Schubert, H.L.; Cornish, R.M.; Matagne, A.; Wouters, J.; Poulter, C.D. Determination of kinetics and the crystal structure of a novel type 2 isopentenyl diphosphate dimethylallyl diphosphate isomerase from Streptococcus pneumoniae (2014), ChemBioChem, 15, 1452-1458 .
[Wei 2014] Wei, L.; Yin, L.; Hu, X.; Xu, Y.; Chen, F. A novel chloroplastic isopentenyl diphosphate isomerase gene from Jatropha curcas Cloning, characterization and subcellular localization (2014), Electron. J. Biotechnol., 17, 296-303 .
[Li 2016] Li, Z.; Ji, J.; Wang, G.; Josine, T.; Wu, J.; Diao, J.; Wu, W.; Guan, C. Cloning and heterologous expression of isopentenyl diphosphate isomerase gene from Lycium chinense (2016), J. Plant Biochem. Biotechnol., 25, 40-48 .
[Chen 2018] Chen, H.; Li, M.; Liu, C.; Zhang, H.; Xian, M.; Liu, H. Enhancement of the catalytic activity of isopentenyl diphosphate isomerase (IDI) from Saccharomyces cerevisiae through random and site-directed mutagenesis (2018), Microb. Cell Fact., 17, 65 .
[Zhang 2015] Zhang, X.; Guan, H.; Dai, Z.; Guo, J.; Shen, Y.; Cui, G.; Gao, W.; Huang, L. Functional analysis of the isopentenyl diphosphate isomerase of Salvia miltiorrhiza via color complementation and RNA interference (2015), Molecules, 20, 20206-20218 .
[Chaves 2016] Chaves, J.E.; Romero, P.R.; Kirst, H.; Melis, A. Role of isopentenyl-diphosphate isomerase in heterologous cyanobacterial (Synechocystis) isoprene production (2016), Photosynth. Res., 130, 517-527 .
[Pankratov 2016] Pankratov, I.; McQuinn, R.; Schwartz, J.; Bar, E.; Fei, Z.; Lewinsohn, E.; Zamir, D.; Giovannoni, J.J.; Hirschberg, J. Fruit carotenoid-deficient mutants in tomato reveal a function of the plastidial isopentenyl diphosphate isomerase (IDI1) in carotenoid biosynthesis (2016), Plant J., 88, 82-94 .
[Ma 2017] Ma, D.; Li, G.; Alejos-Gonzalez, F.; Zhu, Y.; Xue, Z.; Wang, A.; Zhang, H.; Li, X.; Ye, H.; Wang, H.; Liu, B.; Xie, D.Y. Overexpression of a type-I isopentenyl pyrophosphate isomerase of Artemisia annua in the cytosol leads to high arteannuin B production and artemisinin increase (2017), Plant J., 91, 466-479 .